Rilmenidine
Mus musculus, Comparative Toxicogenomics Database, MeSH D000077769

Rilmenidine results in increased activity of protein:
- Taar1 (PMID 19725810)

Interactions in context:
- [Rilmenidine results in increased activity of TAAR1 protein] which results in increased abundance of Cyclic AMP (PMID 19725810)
